SynGO synapse annotation of abi-1
GO-CAM causal activity model. Organism: Caenorhabditis elegans.
Rationale: Abl-interacting protein-1 (ABI-1)/Abi1, is a component of the WAVE complex, that organizes the actin cytoskeleton and promotes vesicle clustering at presynaptic sites. Using a mutant allele of abi-1 in C. elegans, the authors showed defective vesicle clustering at presynaptic sites.. Experimental description: Worms were raised on NGM plates at 20°C using OP50 Escherichia coli as a food source. N2 Bristol was used as the wild-type reference strain.
Gene products: abi-1

Annotated activities:
1. activity of abi-1 [confocal microscopy, knockout: PMID 23028145]
   part of: synaptic vesicle clustering (occurs in brain) [PMID 23028145]